Etoposide
Macaca fascicularis, Comparative Toxicogenomics Database, MeSH D005047

Interactions in context:
- ABCC1 protein results in decreased susceptibility to Etoposide (PMID 12657726)
